SBML model, repository nick0413/Sociofisica: Complement cascade (part 4 of 6)

Publication: PMID 11213801, PMID 15476920, PMID 14698228, PMID 11044372, PMID 3052276
Annotated as: Reactome R-HSA-166658, GO:0006956

In the complement cascade, a panel of soluble molecules rapidly and effectively senses a danger or damage and triggers reactions to provide a response that discriminates among foreign intruders, cellular debris, healthy and altered host cells (Ricklin D et al. 2010). Complement proteins circulate in the blood stream in functionally inactive states. When triggered the complement cascade generates enzymatically active molecules (such as C3/C5 convertases) and biological effectors: opsonins (C3b, C3d and C4b), anaphylatoxins (C3a and C5a), and C5b, which initiates assembly of the lytic membrane attack complex (MAC). Three branches lead to complement activation: the classical, lectin and alternative pathways (Kang YH et al. 2009; Ricklin D et al. 2010). The classical pathway is initiated by C1 complex binding to immune complexes, pentraxins or other targets such as apoptotic cells leading to cleavage of C4 and C2 components and formation of the classical C3 convertase, C4bC2a. The lectin pathway is activated by binding of mannan-binding lectin (MBL) to repetitive carbohydrate residues, or by binding of ficolins to carbohydrate or acetylated groups on target surfaces. MBL and ficolins interact with MBL-associated serine proteases (MASP) leading to cleavage of C4 and C2 and formation of the classical C3 convertase, C4bC2a. The alternative pathway is spontaneously activated by the hydrolysis of the internal thioester group of C3 to give C3(H2O). Alternative pathway activation involves interaction of C3(H2O) and/or previously generated C3b with factor B, which is cleaved by factor D to generate the alternative C3 convertases C3(H2O)Bb and/or C3bBb. All three pathways merge at the proteolytic cleavage of component C3 by C3 convertases to form opsonin C3b and anaphylatoxin C3a. C3b covalently binds to glycoproteins scattered across the target cell surface. This is followed by an amplification reaction that generates additional C3 convertases and deposits more C3b at the local site. C3b can also bind to C3 convertases switching them to C5 convertases, which mediate C5 cleavage leading to MAC formation. Thus, the activation of the complement system leads to several important outcomes: opsonization of target cells to enhance phagocytosis, lysis of target cells via membrane attack complex (MAC) assembly on the cell surface, production of anaphylatoxins C3a/C5a involved in the host inflammatory response, C5a-mediated leukocyte chemotaxis, and clearance of antibody-antigen complexes. The complement system is able to distinguish between pathological and physiological challenges, i.e. the outcomes of complement activation are predetermined by the trigger and are tightly tuned by a combination of initiation events with several regulatory mechanisms. These regulatory mechanisms use soluble (e.g., C4BP, CFI and CFH) and membrane-bound regulators (e.g., CR1, CD46(MCP), CD55(DAF) and CD59) and are coordinated by complement receptors such as CR1, CR2, etc. In response to microbial infection complement activation results in flagging microorganisms with opsonins for facilitated phagocytosis, formation of MAC on cells such as Gram-negative bacteria leading to cell lysis, and release of C3a and C5a to stimulate downstream immune responses and to attract leukocytes. Most pathogens can be eliminated by these complement-mediated host responses, though some pathogenic microorganisms have developed ways of avoiding complement recognition or blocking host complement attack resulting in greater virulence (Lambris JD et al. 2008; Serruto D et al. 2010). All three complement pathways (classical, lectin and alternative) have been implicated in clearance of dying cells (Mevorach D et al. 1998; Ogden CA et al. 2001; Gullstrand B et al.2009; Kemper C et al. 2008). Altered surfaces of apoptotic cells are recognized by complement proteins leading to opsonization and subsequent phagocytosis. In contrast to pathogens, apoptotic cells are believed to induce only a limited complement activation by allowing opsonization of altered surfaces but restricting the terminal pathway of MAC formation (Gershov D et al. 2000; Braunschweig A and Jozsi M 2011). Thus, opsonization facilitates clearance of dying cells and cell debris without triggering danger signals and further inflammatory responses (Fraser DA et al. 2007, 2009; Benoit ME et al. 2012). C1q-mediated complement activation by apoptotic cells has been shown in a variety of human cells: keratinocytes, human umbilical vein endothelial cells (HUVEC), Jurkat T lymphoblastoid cells, lung adenocarcinoma cells (Korb LC and Ahearn JM 1997; Mold C and Morris CA 2001; Navratil JS et al. 2001; Nauta AJ et al. 2004). In addition to C1q the opsonization of apoptotic Jurkat T cells with MBL also facilitated clearance of these cells by both dendritic cells (DC) and macrophages (Nauta AJ et al. 2004). Also C3b, iC3b and C4b deposition on apoptotic cells as a consequence of activation of the complement cascade may promote complement-mediated phagocytosis. C1q, MBL and cleavage fragments of C3/C4 can bind to several receptors expressed on macrophages (e.g. cC1qR (calreticulin), CR1, CR3, CR4) suggesting a potential clearance mechanism through this interaction (Mevorach D et al. 1998; Ogden CA et al. 2001). Apoptosis is also associated with an altered expression of complement regulators on the surface of apoptotic cells. CD46 (MCP) bound to the plasma membrane of a healthy cell protects it from complement-mediated attack by preventing deposition of C3b and C4b, and reduced expression of CD46 on dying cells may lead to enhanced opsonization (Elward K et al. 2005). Upregulation of CD55 (DAF) and CD59 on apoptotic cell surfaces may protect damaged cells against complement mediated lysis (Pedersen ED et al. 2007; Iborra A et al. 2003; Hensel F et al. 2001). In addition, fluid-phase complement regulators such as C4BP, CFH may also inhibit lysis of apoptotic cells by limiting complement activation (Trouw LA et al 2007; Braunschweig A and Jozsi M. 2011). Complement facilitates the clearance of immune complexes (IC) from the circulation (Chevalier J and Kazatchkine MD 1989; Nielsen CH et al. 1997). Erythrocytes bear clusters of complement receptor 1 (CR1 or CD35), which serves as an immune adherence receptor for C3 and/or C4 fragments deposited on IC that are shuttled to liver and spleen, where IC are transferred and processed by tissue macrophages through an Fc receptor-mediated process. Complement proteins are always present in the blood and a small percentage spontaneously activate. Inappropriate activation leads to host cell damage, so on healthy human cells any complement activation or amplification is strictly regulated by surface-bound regulators that accelerate decay of the convertases (CR1, CD55), act as a cofactor for the factor I (CFI)-mediated degradation of C3b and C4b (CR1, CD46), or prevent the formation of MAC (CD59). Soluble regulators such as C4BP, CFH and FHL1 recognize self surface pattern-like glycosaminoglycans and further impair activation. Complement components interact with other biological systems. Upon microbial infection complement acts in cooperation with Toll-like receptors (TLRs) to amplify innate host defense. Anaphylatoxin C5a binds C5a receptor (C5aR) resulting in a synergistic enhancement of the TLR and C5aR-mediated proinflammatory cytokine response to infection. This interplay is negatively modulated by co-ligation of TLR and the second C5a receptor, C5L2, suggesting the existence of complex immunomodulatory interactions (Kohl J 2006; Hajishengallis G and Lambris JD 2010). In addition to C5aR and C5L2, complement receptor 3 (CR3) facilitates TLR2 or TLR4 signaling pathways by promoting a recruitment of their sorting adaptor TIRAP (MAL) to the receptor complex (van Bruggen R et al. 2007; Kagan JC and Medzhitov R 2006). Complement may activate platelets or facilitate biochemical and morphological changes in the endothelium potentiating coagulation and contributing to homeostasis in response to injury (Oikonomopoulou K et al. 2012). The interplay of complement and coagulation also involves cleavage of C3 and C5 convertases by coagulation proteases, generating biologically active anaphylatoxins (Amara U et al. 2010). Complement is believed to link the innate response to both humoral and cell-mediated immunity (Toapanta FR and Ross TM 2006; Mongini PK et al. 1997). The majority of published data is based on experiments using mouse as a model organism. Further characterization of the influence of complement on B or T cell activation is required for the human system, since differences between murine models and the human system are not yet fully determined. Complement is also involved in regulation of mobilization and homing of hematopoietic stem/progenitor cells (HSPCs) from bone marrow to the circulation and peripheral tissue in order to accommodate blood cell replenishment (Reca R et al. 2006). Thus, the complement syst

- CR1:C3bBb, C4bC2a complexes [plasma membrane]: symbol species_981676; Reactome R-HSA-981676; Reactome R-MMU-981676; Reactome R-RNO-981651; Reactome R-CFA-981676; Reactome R-SSC-981676; Reactome R-DRE-981676; Reactome R-XTR-981676; Reactome R-GGA-981651. Derived from a Reactome DefinedSet. This is a list of alternative entities, any of which can perform the given function
- FCN1 dodecamer:MASP1 dimer:MASP2-1 dimer [extracellular region]: symbol species_2855100; Reactome R-HSA-2855100; Reactome R-MMU-2855100; Reactome R-RNO-2855100; Reactome R-CFA-2855100; Reactome R-BTA-2855100; Reactome R-SSC-2855100; Reactome R-XTR-2855100; Reactome R-GGA-2855100. Derived from a Reactome Complex. Here is Reactomes nested structure for this complex: (12xO00602, 2xO00187, 2xP48740). Reactome uses a nested structure for complexes, which cannot be fully represented in SBML Level 3 Version 1 core
- MBL2 dodecamer:MASP1 dimer:MASP2-1 dimer [extracellular region]: symbol species_166710; Reactome R-HSA-166710; Reactome R-MMU-166710; Reactome R-RNO-166710; Reactome R-BTA-166710; Reactome R-SSC-166710; Reactome R-DRE-166710; Reactome R-XTR-166710; Reactome R-GGA-166710. Derived from a Reactome Complex. Here is Reactomes nested structure for this complex: (12xP11226, 2xO00187, 2xP48740). Reactome uses a nested structure for complexes, which cannot be fully represented in SBML Level 3 Version 1 core
- C5AR1:C5a [plasma membrane]: symbol species_375354; Reactome R-HSA-375354; Reactome R-MMU-375354; Reactome R-CFA-375354; Reactome R-BTA-375354; Reactome R-SSC-375354; Reactome R-DRE-375354; Reactome R-XTR-375354; Reactome R-GGA-375354. Derived from a Reactome Complex. Here is Reactomes nested structure for this complex: (P01031, P21730). Reactome uses a nested structure for complexes, which cannot be fully represented in SBML Level 3 Version 1 core
- Properdin oligomer [extracellular region]: symbol species_182548; Reactome R-HSA-182548; Reactome R-MMU-182548; Reactome R-RNO-182548; Reactome R-CFA-182548; Reactome R-BTA-182548; Reactome R-SSC-182548; Reactome R-DRE-182548; Reactome R-XTR-182548. Derived from a Reactome Polymer. Molecules that consist of an indeterminate number of repeated units. Includes complexes whose stoichiometry is variable or unknown. The repeated unit(s) is(are) identified in the repeatedUnit slot
- C5 convertases [plasma membrane]: symbol species_173759; Reactome R-HSA-173759; Reactome R-MMU-173759; Reactome R-CFA-173759; Reactome R-BTA-173759; Reactome R-SSC-173759; Reactome R-DRE-173759; Reactome R-GGA-173635. Derived from a Reactome DefinedSet. This is a list of alternative entities, any of which can perform the given function
- CFH, CFHR3 [extracellular region]: symbol species_2109537; Reactome R-HSA-2109537; Reactome R-MMU-976788; Reactome R-RNO-976788; Reactome R-CFA-976788; Reactome R-BTA-976788-4; Reactome R-SSC-976788; Reactome R-DRE-976788-6; Reactome R-XTR-976788-5. Derived from a Reactome CandidateSet. A list of entities, one or more of which might perform the given function
- CR2:C3d,C3dg,iC3b [plasma membrane]: symbol species_8853246; Reactome R-HSA-8853246; Reactome R-MMU-8853246; Reactome R-RNO-8853246; Reactome R-CFA-8853246; Reactome R-BTA-8853246; Reactome R-SSC-8853246; Reactome R-DRE-8853246; Reactome R-XTR-8853246. Derived from a Reactome Complex. Here is Reactomes nested structure for this complex: (5xP01024, P20023). Reactome uses a nested structure for complexes, which cannot be fully represented in SBML Level 3 Version 1 core
- C3dg [plasma membrane]: symbol species_3266505; Reactome R-HSA-3266505; Reactome R-MMU-3266505; Reactome R-RNO-3266505; Reactome R-CFA-3266505; Reactome R-BTA-3266505; Reactome R-SSC-3266505; Reactome R-DRE-3266505; Reactome R-XTR-3266505. Derived from a Reactome EntityWithAccessionedSequence. This is a protein

Reactions
1. CFHR dimers bind C3b: Cell surface:C3b [plasma membrane] + CFHR dimers [extracellular region] => Cell surface:C3b:CFHR dimers [plasma membrane]
   Reactome R-HSA-8851436, PMID 23487775, PMID 24260121, PMID 23728178, PMID 20843825, PMID 10622723
   CFHR dimers bind C3b, acting as competitive antagonists of Factor H (CFH) binding (de Jorge et al. 2013, Tortajada et al. 2013). CFHR1, CFHR2, and CFHR5 have a dimerization motif within their amino-terminal domains that enables formation of three homodimers (CFHR1:CFHR1, CFHR2:CFHR2, CFHR5:CFHR5) and three heterodimers (CFHR1:CFHR2, CFHR1:CFHR5, and CFHR2:CFHR5). Multiple binding interactions and avidity enable these dimers to out-compete CFH at physiologically relevant concentrations. CFHR2 homodimers bind C3b while allowing C3 convertase formation, but the CFHR2 bound convertases does not cleave C3 (Eberhardt et al. 2013). CFHR3 and CFHR4 do not contain the dimerization motif seen in CFHR1, 2 and 5 but compete with factor H for binding to C3b (Hellwage et al. 1999, Fritsche et al. 2010).
2. CD46 binds C3b: CD46 [plasma membrane] + Cell surface:C3b [plasma membrane] => CD46:Cell surface:C3b [plasma membrane]
   Reactome R-HSA-1006143, PMID 2481448, PMID 12055245, PMID 1910685
   Membrane cofactor protein (MCP; CD46) is a widely distributed C3b/C4b-binding cell surface glycoprotein which is a cofactor for Complement factor I.
3. Properdin stabilizes C3b:Bb bound to cell surfaces: Properdin oligomer [extracellular region] + Cell surface:C3b:Bb [plasma membrane] => Cell surface:C3b:Bb:Properdin [plasma membrane]
   Reactome R-HSA-173754, PMID 3421908, PMID 6707020, PMID 978134, PMID 16301317, PMID 23901101
   C3b:Bb is naturally labile with a half-life of ~90 s; association of the complex with properdin extends the half-life to ~30 min. (Medicus et al. 1976). Properdin is found in the blood as a mixture of multivalent oligomers: 30% dimers, 45% trimers, 10% tetramers, and 15% higher oligomers. Monomers associate with one another in a head-to-tail arrangement, producing closed circular structures (Smith et al. 1984; Alcorlo M et al. 2013). These features suggest that the properdin oligomer associated with a C3b:Bb complex on a surface such as a cell membrane can facilitate recruitment of additional C3b:Bb complexes to the site (Farries et al. 1988; Hourcade 2006).
4. Factor B binds to surface-associated C3b: CFB(26-764) [extracellular region] + Cell surface:C3b [plasma membrane] => Cell surface:C3b:CFB [plasma membrane]
   Reactome R-HSA-183126, PMID 3052276, PMID 279011
   C3b on a surface binds Factor B from solution to form a complex (Schreiber et al. 1978; Muller-Eberhard 1988).
5. Formation of soluble VTN:C5b-C9 : C9(22-559) [extracellular region] + VTN:C5b:C6:C7 [extracellular region] + C8 [extracellular region] => VTN:C5b:C6:C7:C8:C9 [extracellular region]
   Reactome R-HSA-2530429, PMID 7542572, PMID 2466593, PMID 2465906
   Complement proteins C8 and C9 can bind to VTN:C5b:C6:C7 to form soluble C5b-C9 complex in plasma. The vitronectin binding to C5b-C9 complex prevents C9 polymerization by rendering it water-soluble and lytic inactive.
6. Activation of C1r: Antigen:IgG:C1Q:2xC1R:2xC1S [plasma membrane] => Antigen:IgG:C1Q:2x Activated C1R:2xC1S [plasma membrane]
   catalyst: Antigen:IgG:C1Q:2xC1R:2xC1S [plasma membrane]
   stimulator: C-reactive protein pentamer:phosphocholine:C1Q [extracellular region]
   Reactome R-HSA-173626, GO:0004252, EC 3.4.19.1, EC 3.4.21.1, EC 3.4.21.10, EC 3.4.21.102, EC 3.4.21.20, EC 3.4.21.21, PMID 1249422, PMID 13726743
   C1 activation requires interaction with two separate Fc domains, so pentavalent IgM antibody is far more efficient at complement activation than IgG antibody (Muller-Eberhard and Kunkel 1961). Antibody binding results in a conformational change in the C1r component of the C1 complex and a proteolytic cleavage of C1r, activating it (Ziccardi and Cooper 1976). This reaction is irreversible under physiological conditions.
7. CR2 binds C3d, C3dg, iC3b: CR2 [plasma membrane] + C3d, C3dg, iC3b [plasma membrane] => CR2:C3d,C3dg,iC3b [plasma membrane]
   Reactome R-HSA-8852874, PMID 6230668, PMID 11418645, PMID 9605124, PMID 8553069, PMID 7690834, PMID 9378965
   Complement receptor CR2 (CD21) is predominantly expressed on the surface of B-cells and follicular dendritic cells (FDCs). It binds the C3 fragments C3dg, C3d, and with lower affinity, inactive C3b (iC3b) on the antigen surface, where it forms the B cell co-receptor complex with CD19 and CD81 (Matsumoto et al. 1993). Co-ligation of receptors due to C3dg opsonisation lowers the threshold for B cell activation by 1000 to 10,000 times (Dempsey et al. 1996, Mongini et al. 1997); the C3d:CR2 complex induces an increase of B cell receptor (BCR) signaling in the presence of C3d-opsonized antigen on the B cell surface (Cherukuri et al. 2001). C3 is required for the induction and maintenance of B-cell lineage memory cells in germinal centers (GCs), where B cells encounter antigen-antibody-C3 fragme
8. C4b binds to cell surface: Cell surface [plasma membrane] + C4b [extracellular region] => Cell surface:C4b [plasma membrane]
   Reactome R-HSA-981713, PMID 7391573, PMID 8538770, PMID 12791093, PMID 6332733, PMID 9914899, PMID 8495193
   The cleavage of C4 into C4a and C4b releases an acyl group from the intrachain thioester bond, allowing C4b to bond covalently to any adjacent biological substrates (Dodds and Law 1998). C4 is encoded at two loci, C4A and C4B. The C4b proteins derived from these genes are not identical and have different binding preferences (Law et al 1984, Sepp et al. 1993); C4A-derived C4b binds more efficiently than C4B-derived C4b to amino groups, while C4B-derived C4b is more effective than C4A in binding to hydroxyl groups. The site of C4b deposition is not clearly established (Møller-Kristensen et al. 2003) but generally accepted to be the activating cell membrane surface, though it may be the activating complex itself.
9. Formation of alternative pathway C5 convertase: Cell surface:C3b:Bb:Properdin [plasma membrane] + Complement factor 3 [extracellular region] => C3a [extracellular region] + C3b:Bb:C3b:Properdin  [plasma membrane]
   catalyst: Cell surface:C3b:Bb:Properdin [plasma membrane]
   Reactome R-HSA-174551, GO:0004252, EC 3.4.19.1, EC 3.4.21.1, EC 3.4.21.10, EC 3.4.21.102, EC 3.4.21.20, EC 3.4.21.21, PMID 950465, PMID 978134, PMID 16301317
   The complex of C3b:Factor Bb, stabilized on the cell surface by properdin, catalyzes the cleavage of C3 to yield C3b and C3a. The C3b is recruited to the C3b:Factor B complex through its interaction with properdin (Daha et al. 1976; Medicus et al. 1976; Hourcade 2006), yielding the alternate C5 convertase.
10. Factor I inactivates Factor H-boundC3b: CFI:CFH,FHR3:C3b [plasma membrane] => C3f [extracellular region] + CFI:CFH,FHR3:iC3b [plasma membrane]
   catalyst: CFI:CFH,FHR3:C3b [plasma membrane]
   Reactome R-HSA-977371, GO:0004252, EC 3.4.19.1, EC 3.4.21.1, EC 3.4.21.10, EC 3.4.21.102, EC 3.4.21.20, EC 3.4.21.21, PMID 6219696, PMID 3848661
   Following the displacement of Bb from C3bBb, Factor I (CFI) cleaves Factor H-bound C3b producing iC3b, which remains bound to the membrane. The majority of the C3b alpha chain is retained as two fragments which are tethered to the beta chain by disulphide bonds. iC3b is proteolytically inactive and cannot contribute to the complement cascade process, though it still contributes to opsonization.
11. C4b binding protein displaces C2a: C4 binding protein:C4bC2a [plasma membrane] => 7 C2a [extracellular region] + C4-binding protein:C4b [plasma membrane]
   Reactome R-HSA-981680, PMID 293746
   C4 binding protein accelerates the decay of C4bC2a in a dose-dependent fashion. The mechanism of this is poorly understood, but is distinct from Factor I mediated degradation of C4b and believed to represent the displacement of C2a from specific binding sites on C4b (Gigli et al. 1979).
12. Ficolin-1 binds to molecular patterns on the target cell surface: FCN1 ligands [plasma membrane] + FCN1 dodecamer:MASP1 dimer:MASP2-1 dimer [extracellular region] + 4 Ca2+ [extracellular region] => FCN1 ligands:FCN1 dodecamer:MASP1 dimer:MASP2-1 dimer:4xCa2+ [plasma membrane]
   Reactome R-HSA-2855125, PMID 11012776, PMID 20400674, PMID 18343499, PMID 20375634, PMID 21730084, PMID 16116205
   Ficolin-1 (M-ficolin or FCN1) was shown to localize at the cell surface of circulating monocytes and granulocytes, despite lacking an obvious transmembrane domain, (Teh C et al. 2000; Honore C et al. 2010). Ficolin-1 has also been found in human plasma (Honore C et al. 2008; Wittenborn T et al. 2010; Kjaer TR et al. 2011). Monocytes and macrophages, but not immature dendritic cells were reported to secrete Ficolin-1 into the serum (Honore C et al. 2010). Moreover, early studies revealed its presence in secretory granules of peripheral blood monocytes and granulocytes (Liu Y et al. 2005). Soluble Ficolin-1 was found to form a complex with MASP2, while cell surface-bound Ficolin-1 did not associate with MASP (Honore C et al. 2010; Kjaer TR et al. 2011).Ficolin-1 specifically recognizes siali
13. Conversion of C4 into C4a and C4b: 4 Complement Factor 4 [extracellular region] => 3 C4a [extracellular region] + 3 C4b [extracellular region]
   catalyst: C4 activators [plasma membrane]
   Reactome R-HSA-166753, GO:0004252, EC 3.4.19.1, EC 3.4.21.1, EC 3.4.21.10, EC 3.4.21.102, EC 3.4.21.20, EC 3.4.21.21, PMID 15199963, PMID 12396008, PMID 14280442, PMID 9041627, PMID 7391570
   The alpha chain of C4 is cleaved, releasing an N-terminal portion of this chain as C4a. The beta and gamma chains are not cleaved and remain linked to the alpha chain by disulfide bonds (Nagasawa et al. 1976, 1980). The resulting C4b heterotrimer undergoes a gross conformational change; the internal thioester in C4b becomes exposed and able to form covalent bonds with surrounding molecules (Law and Dodds 1997). A large proportion of the bonds formed are with water, but some will attach C4b to biological surfaces (Rother et al. 1998). This irreversible reaction can be catalyzed by activated MBL, generated through the lectin pathway of complement activation (Fujita et al. 2004; Hajela et al. 2002), and by activated C1, generated through the classical pathway (Muller-Eberhard and Lepow 1965).
14. C1-Inh binds and inactivates C1r, C1s: Antigen:IgG:C1Q:2xActivated C1R:2xActivated C1S [plasma membrane] => Antigen:IgG:C1Q:2xActivated C1R:SERPING1:2xActivated C1S:SERPING1 [extracellular region]
   Reactome R-HSA-9021306, PMID 761607, PMID 4178758, PMID 110880, PMID 4703226, PMID 6314572, PMID 11532278
   The plasma protease C1 inhibitor (C1Inh, SERPING1) forms proteolytically inactive stoichiometric covalent complexes with the C1r and C1s proteases (Sim et al. 1979a). This effectively disassembles the C1 complex, releasing inactive C1r:C1Inh and C1s:C1Inh complexes (Arlaud et al. 1979, Sim et al. 1979b, Ziccardi and Cooper 1979). C1Inh also inhibits and controls certain non-antibody-induced as well as spontaneous C1 activation. Thus C1Inh plays an important role in regulating nonspecific complement activation (Ziccardi et al. 1983). C1Inh is also a major physiological inhibitor of kallikrein (Ratnoff et al. 1969), coagulation factors XIa and XIIa (Forbes et al. 1970), and the enzymatically active fragments derived from factor XIIa (factor XIIf) (Schreiber et al. 1973).
15. Formation of classic pathway C5 convertase: Cell surface:C4b:C2a [plasma membrane] + Cell surface:C3b [plasma membrane] => C4b:C2a:C3b [plasma membrane]
   Reactome R-HSA-173636, PMID 12878586, PMID 9642242
   C5 convertases are serine proteases that cleave C5 with high efficiency; the C3 convertases can cleave C5 but have a poor affinity for C5, with a Km of 6-9 microM. The high affinity C5 convertases are generated when the low affinity C3/C5 convertases such as C4b:C2a deposit C3b by cleaving native C3. These C3b-containing C3/C5 convertases have Km values of 0.005 microM, well below the normal concentration of C5 in blood (0.37 microM). They have very low Vmax rates, just one C5 cleaved per 1–4 min per enzyme (Rawal and Pangburn 1998).
16. Factor D cleaves C3(H2O)-bound Factor B: C3(H2O):CFB [extracellular region] => CFB(26-259) [extracellular region] + C3(H2O):Bb [extracellular region]
   catalyst: Complement factor D [extracellular region]
   Reactome R-HSA-173745, GO:0004252, EC 3.4.19.1, EC 3.4.21.1, EC 3.4.21.10, EC 3.4.21.102, EC 3.4.21.20, EC 3.4.21.21, PMID 279011, PMID 809512, PMID 82604, PMID 458145
   Factor D, a constitutively active serine protease found in trace amounts in the blood, cleaves a specific Arg-Lys bond in the Factor B component of the soluble C3(H2O):Factor B complex, yielding C3(H2O):Factor Bb and an inactive polypeptide, Factor Ba (Fearon and Austin 1975; Lesavre and Muller-Eberhard 1978; Lesavre et al. 1979; Schreiber et al. 1978).
17. Conversion of C2 into C2a and C2b: C2 [extracellular region] => C2b [extracellular region] + C2a [extracellular region]
   catalyst: C4 activators [plasma membrane]
   Reactome R-HSA-166792, GO:0004252, EC 3.4.19.1, EC 3.4.21.1, EC 3.4.21.10, EC 3.4.21.102, EC 3.4.21.20, EC 3.4.21.21, PMID 12396008, PMID 10925294, PMID 70787, PMID 6019133
   C2 is cleaved into the large C2a and the small C2b fragment. This irreversible, extracellular reaction can be catalyzed by activated MBL, generated through the lectin pathway of complement activation (Vorup-Jensen et al. 2000), and by activated C1, generated through the classical pathway (Nasagawa and Stroud 1977). N.B. Early literature refers to the larger fragment of C2 as C2a. However, complement scientists decided that the smaller of all C fragments should be designated with an 'a', the larger with a 'b', changing the nomenclature for C2. For this reason recent literature may refer to the larger C2 fragment as C2b, and the classical C3 convertase as C4bC2b. Throughout this pathway, Reactome uses the current (Feb 2012) Uniprot names which adhere to the original naming practice.
18. Hydrolysis of internal thioester in C4b: H2O [extracellular region] + C4b [extracellular region] => C4b with hydrolysed thioester [extracellular region]
   Reactome R-HSA-2855047, PMID 8495193
   Cleavage of C4 exposes a highly reactive thioester bond on the C4b molecule. The thioester bond is rapidly inactivated by hydrolysis if C4b does not bind to the target cell surface [Sepp A et al 1993].
19. C5 binds C5 inhibitors: C5 inhibitors [extracellular region] + C5 [extracellular region] => C5:C5 inhibitors [extracellular region]
   Reactome R-HSA-9691621, PMID 9171898, PMID 17989688, PMID 29649283, PMID 32065623, PMID 29259684
   Activation of the complement system significantly contributes to the pathogenesis of numerous acute and chronic diseases. Monoclonal antibodies (mAbs) that recognize the human complement protein C5 have been shown to effectively block C5 cleavage, thereby preventing the generation of pro-inflammatory complement components (Thomas et al. 1996, review Horiuchi and Tsukamoto 2016). The mAb eculizumab was the first therapeutic for patients with paroxysmal nocturnal hemoglobinuria (PNH) and atypical hemolytic uremic syndrome (Rother et al. 2007). Ravulizumab, also used to treat PNH, was engineered from eculizumab to have an inherently longer circulating half-life so as to extend dosing intervals (Sheridan et al. 2018). Tesidolumab is an investigational mAb targeting complement C5, inhibiting te